EMX1: pathway-derived functional interactions
Reactome functional interaction network. Organism: Homo sapiens.

- EMX1 is acted on by [expression control] CTBP2.